A compound

Properties
- Formula: C20H32O
- Exact mass: 288.2453
- Mol weight: 288.47

Reactions
- 9beta-Pimara-7,15-diene + Oxygen + [Reduced NADPH---hemoprotein reductase] <=> this compound + [Oxidized NADPH---hemoprotein reductase] + H2O (R09862, EC 1.14.14.111, 1.14.13.144)
- this compound + Oxygen + [Reduced NADPH---hemoprotein reductase] <=> 9beta-Pimara-7,15-dien-19-al + [Oxidized NADPH---hemoprotein reductase] + 2 H2O (R09863, EC 1.14.14.111, 1.14.13.144)

Classification
- Lipids > PR  Prenol lipids > PR01 Isoprenoids > PR0104 C20 isoprenoids (diterpenes) > PR010408 Pimarane diterpenoids

Name of this compound: 9beta-Pimara-7,15-dien-19-ol
KEGG compound C20147

Cross-references
- PubChem: 135626607
